4'-hydroxyfenbendazole (cpd32257) in ModelSEED biochemistry

formula C15H13N3O3S, charge 0, mass 315.346; SMILES COC(=O)Nc1nc2cc(Sc3ccc(O)cc3)ccc2[nH]1; InChIKey KFNQNAKZKBFJAZ-UHFFFAOYSA-N

Synonyms: 4-Hydroxyfenbendazole; 5-(p-Hydroxyphenyl)thio-2-carbomethoxyaminobenzimidazole; Fbz-OH; methyl [5-(4-hydroxyphenylsulfanyl)-1H-benzimidazol-2-yl]carbamate

MetaCyc CPD-20525; ChEBI 140184

Formed in:
- O2 + Reduced flavin + fenbendazole <=> H2O + H+ + Flavin + 4'-hydroxyfenbendazole (rxn45383, EC 1.14.14.75)
- O2 + fenbendazole + reduced [NADPH--hemoprotein reductase] <=> H2O + H+ + 4'-hydroxyfenbendazole + oxidized [NADPH--hemoprotein reductase] (rxn54069)